Complex: sFLT1-PGF complex
Species: Homo sapiens
Database: CORUM
Description: The soluble receptor sVEGFR-1 is mainly complexed with VEGFA or PGF (PLGF-2) ligands, only 5-10% remains detectable as free, uncomplexed receptor protein. In amniotic fluids sFLT1 (sVEGFR-1) acts as a sink for exogenous VEGF165 and PLGF-2. Therefore, sFLT1 (sVEGFR-1) may reduce the VEGFA and PGF ligand binding to transmembrane receptors and interferes with their signal transduction (PMID: 10780661). PGF binds with high affinity to FLT1, but not to KDR. PGF potentiates the action of low concentrations of VEGFA (PMID: 7929268). The naturally occuring sVEGFR-1 is a splice variant of the FLT-1 gene.
Synonyms: sVEGFR1-PLGF complex
Functions: regulation of angiogenesis; vascular endothelial growth factor receptor signaling pathway; response to growth factor; regulation of vascular endothelial growth factor signaling pathway
Drugs: Aflibercept is a soluble VEGF decoy receptor which binds to PlGF (PGF) and inhibits VEGFR1 (FLT1) signaling by trapping the PlGF (PGF) ligand (PMID: 31351870).
Cell line: HUVECs
Purification: anti bait coimmunoprecipitation
Reference: PMID 10780661

Subunits (2):
- FLT1 (fms related receptor tyrosine kinase 1): Vascular endothelial growth factor receptor 1
- PGF (placental growth factor): Placenta growth factor
